Regulon: NtcB regulon
Organism: Synechocystis sp. PCC 6803
Source: RegPrecise 3
Regulator type: Transcription factor
Regulation mode: activator (repressor)
Size: 9 genes in 4 operons
Method: comparative genomics reconstruction; positions are relative to the first gene's start codon
Biological process: Nitrogen assimilation
Effector: Nitrite
Regulator family: LysR
Regulator locus tag: slr0395
Regulog: NtcB - Cyanobacteria

Regulated operons:
Operon nrtA-nrtB-nrtC-nrtD-narB
  Site: ATGCAGTAATCGCAT at -125 (score 4.9)
  nrtA (sll1450): nitrate/nitrite ABC transport system, substrate-binding protein
  nrtB (sll1451): nitrate/nitrite ABC transport system, permease protein
  nrtC (sll1452): nitrate/nitrite ABC transport system, ATP-binding protein
  nrtD (sll1453): nitrate/nitrite ABC transport system, ATP-binding protein
  narB (sll1454): nitrate reductase
Operon nirA
  Site: ATGCGTAAACTGCAT at -103 (score 4.8)
  nirA (slr0898): ferredoxin--nitrite reductase
Operon ntcB
  Site: ATGGATTCTTTTCAT at -187 (score 4)
  ntcB (slr0395): nitrogen assimilation transcriptional activator NtcB
Operon psbL-psbJ
  Site: ATGCAATTTATTCAA at -30 (score 4.3)
  psbL (smr0007): photosystem II protein L
  psbJ (smr0008): photosystem II protein J
